Neutral Glycosphingolipids
Mus musculus, Comparative Toxicogenomics Database, MeSH D020383

Effects on cell and tissue processes:
- [Cyclosporine results in decreased glycosphingolipid biosynthetic process] which results in decreased abundance of Neutral Glycosphingolipids, in NIH 3T3 Cells (PMID 14662772)
